# SMAD4
Organism: Homo sapiens

Complexes listed under this subunit:
- SKIL x3, SMAD4 x3 [PDB; PDB:5c4v]
- SMAD1/5/8/SMAD4: SMAD4, SMAD5 [SIGNOR]
- SMAD1/5/8/SMAD4: SMAD9, SMAD4 [SIGNOR]
- SMAD4 x3 [PDB; PDB:5mez, PDB:1dd1, PDB:1g88, PDB:5mf0]
- Ecsit complex (Ecsit2-Smad4): SMAD4, ECSIT [Compleat; PMID 14633973]
- SMAD2-SMAD4-WWTR1 complex: SMAD4, SMAD2, WWTR1 [CORUM; PMID 18568018]
- Ectodermin-SMAD4 complex: SMAD4, TRIM33 [CORUM, Compleat; PMID 15820681]
- SMAD2-SMAD4-FAST1 complex: FOXH1, SMAD4, SMAD2 [CORUM, Compleat; PMID 9389648]
- SMAD4-SNO-SKI complex: SKI, SKIL, SMAD4 [CORUM, Compleat, hu.MAP3; PMID 10485843]
- SMAD4-SKI complex: SKI x2, SMAD4 x2 [CORUM, Compleat, PDB; PMID 10485843; PDB:1mr1]
- SKI-SMAD2-SMAD4  pentameric complex: SKI, SMAD4, SMAD2 [CORUM, Compleat; PMID 17283070]
- Nkx3.2-SMAD1-SMAD4 complex: SMAD9, NKX3-2, SMAD4, SMAD1, SMAD5 [Compleat; PMID 14612411]
- Ecsit complex (Smad1-Smad4-Ecsit2): SMAD9, SMAD4, SMAD1, SMAD5, ECSIT [Compleat; PMID 14633973]
- SMAD1/5/8/SMAD4: SMAD4, SMAD1 [ComplexPortal, SIGNOR; PMID 12923550, 8061611, 4065410, 16322555, 14755292]
- SMAD2-SMAD4-FAST1-TGIF complex, TGF(beta) induced: FOXH1, SMAD4, TGIF1, SMAD2 [CORUM, Compleat; PMID 9389648]
- SMAD2/SMAD4: SMAD4, SMAD2 x2 [ComplexPortal, PDB, SIGNOR; PMID 12923550, 8061611, 4065410, 16322555, 14755292; PDB:1u7v]